Kinetic measurements of one enzymatic reaction
Bacillus subtilis: NADPH dehydrogenase (EC 1.6.99.1), namA (P54550). Source: Structural and functional impairment of an Old Yellow Enzyme homologue upon affinity tag incorporation (PMID 15249051).
  forward direction; recombinant; pH 7.5, 25 °C; kcat 0.82 s^-1, concentration(unknown compound) 1.03e-07 M, kcat/Km(Nitroglycerin) 1.81e+04 M^-1 s^-1, Km(Nitroglycerin) 4.54e-05 M, concentration(NADPH) 0.0001 M

Reaction: H+ + NADPH + Nitroglycerin <-> NADP+ + Reduced nitroglycerin (SABIO-RK)
MetaNetX Reaction: MNXR133218